Compound: Deoxycholoyl-CoA
KEGG compound C15560

## Properties
* Formula: C45H74N7O19P3S
* Exact mass: 1141.3973
* Mol weight: 1142.09

## Reactions
* Deoxycholoyl-CoA + Cholic acid <=> Deoxycholic acid + Choloyl-CoA (R07295, EC 2.8.3.25)

## Classification
* Lipids > ST  Sterol lipids > ST04 Bile acids and derivatives > ST0401 C24 bile acids, alcohols, and derivatives

## Cross-references
* PubChem: 17396552
* ChEBI: 50111
* LIPIDMAPS: LMST04010456
* NIKKAJI: J2.795.009D
